ICI 164384
Micropogonias undulatus, Comparative Toxicogenomics Database, MeSH C051781

ICI 164384 binds to protein:
- ESR1, ESR2A, ESR2B (PMID 15001543)
